TCA Cycle and Its Relationship with Clavulanic Acid Production: A Further Interpretation by Using a Reduced Genome-Scale Metabolic Model of Streptomyces clavuligerus
TCA Cycle and Its Relationship with Clavulanic Acid Production: A Further Interpretation by Using a Reduced Genome-Scale Metabolic Model of Streptomyces clavuligerus. Howard Ramirez-Malule, et al. Bioengineering (Basel). 2021 Aug;8(8):103. PMC8389198, F1

Schematic pathway of clavam biosynthetic pathway in S. clavuligerus.
